# tramtrack
KEGG ortholog K09237
Symbol: TTK

[Pathways]
MAPK signaling pathway - fly (map04013)

[Functional classification]
KEGG Orthology (KO) > Brite Hierarchies > Protein families: genetic information processing > Transcription factors
Transcription factors > Eukaryotic type > Zinc finger > Cys2His2 BTB-ZF factors

[Genes in model organisms]
Drosophila melanogaster (fruit fly): ttk

[References]
Xiong WC and Montell C. tramtrack is a transcriptional repressor required for cell fate determination in the Drosophila eye. Genes Dev 7:1085-96 (1993) PMID:8504931
